Chorismate biosynthesis in Neisseria meningitidis serogroup A / serotype 4A (strain DSM 15465 / Z2491)

Class: Metabolic intermediate biosynthesis

Sub-pathway: chorismate from D-erythrose 4-phosphate and phosphoenolpyruvate
Step 2 of 7: 3-dehydroquinate synthase, gene aroB (NMA0647), UniProt Q9JVW5, EC 4.2.3.4
  7-phospho-2-dehydro-3-deoxy-D-arabino-heptonate = 3-dehydroquinate + phosphate [RHEA:21968]
  Cofactors: NAD(+), Co(2+), Zn(2+)
  Location: Cytoplasm
  Evidence for the pathway: by sequence model
Step 3 of 7: 3-dehydroquinate dehydratase, gene aroD (NMA1659), UniProt Q9JTR9, EC 4.2.1.10
  3-dehydroquinate = 3-dehydroshikimate + H2O [RHEA:21096]
  Evidence for the pathway: by sequence model
Step 4 of 7: Shikimate dehydrogenase (NADP(+)), gene aroE (NMA2129), UniProt P56991, EC 1.1.1.25
  shikimate + NADP(+) = 3-dehydroshikimate + NADPH + H(+) [RHEA:17737]
  Function: Involved in the biosynthesis of the chorismate, which leads to the biosynthesis of aromatic amino acids. Catalyzes the reversible NADPH linked reduction of 3-dehydroshikimate (DHSA) to yield shikimate (SA).
  Evidence for the pathway: by sequence model
Step 5 of 7: Putative shikimate kinase, gene aroK (NMA0648), UniProt P63599, EC 2.7.1.71
  shikimate + ATP = 3-phosphoshikimate + ADP + H(+) [RHEA:13121]
  Cofactors: Mg(2+)
  Location: Cytoplasm
  Function: Catalyzes the specific phosphorylation of the 3-hydroxyl group of shikimic acid using ATP as a cosubstrate.
  Evidence for the pathway: by sequence model
Step 6 of 7: 3-phosphoshikimate 1-carboxyvinyltransferase, gene aroA (NMA1644), UniProt Q9JTT3, EC 2.5.1.19
  3-phosphoshikimate + phosphoenolpyruvate => 5-O-(1-carboxyvinyl)-3-phosphoshikimate + phosphate [RHEA:21256]
  Location: Cytoplasm
  Function: Catalyzes the transfer of the enolpyruvyl moiety of phosphoenolpyruvate (PEP) to the 5-hydroxyl of shikimate-3-phosphate (S3P) to produce enolpyruvyl shikimate-3-phosphate and inorganic phosphate.
  Evidence for the pathway: by sequence model
Step 7 of 7: Chorismate synthase, gene aroC (NMA1939), UniProt Q9JT81, EC 4.2.3.5
  5-O-(1-carboxyvinyl)-3-phosphoshikimate = chorismate + phosphate [RHEA:21020]
  Cofactors: FMNH2
  Evidence for the pathway: by sequence model
